# Trehalose hydrolysis complex, NTH1-BMH2 variant
Organism: Saccharomyces cerevisiae S288C
Complex Portal accession: CPX-26752
Also called: NTH-BMH2 complex; Trehalase complex
Assembly: Heterotrimer

Catalyzes the hydrolysis of trehalose to glucose. Trehalose is a major storage, non-reducing disaccharide that serves as both a carbon and energy source and protects cells from stress conditions such as dehydration, temperature extremes, oxidative stress, and desiccation.

Properties: BMH2 interacts with the C-terminal domain of NTH1, its EF-hand-like motif calcium binding domain, and the flexible 'lid' loop, thereby enabling the correct spatial orientation of NTH1’s catalytic and calcium-binding needed to trigger NTH1’s trehalase activity. NTH1's N-terminal contains several putative protein kinase A (PKA) phosphorylation sites of which Ser-60 and Ser-83 are responsible for NTH1 activation. BMH2 activation of NTH1 is significantly more potent than Ca2+ mediated activation.

Gene Ontology: alpha,alpha-trehalase activity (GO:0004555); positive regulation of trehalose catabolic process (GO:1901319); transferase complex (GO:1990234)

Components:
calcium(2+) (CHEBI:29108), 1 copy
NTH1 (Cytosolic neutral trehalase, UniProt P32356), 1 copy
BMH2 (Protein BMH2, UniProt P34730), 2 copies

EC: 3.2.1.28
Rhea reactions: RHEA:32675
Evidence: physical interaction evidence used in manual assertion (ECO:0000353); intact:EBI-7630954
References: PMID 29087344, PMID 17916074, PMID 22320399